Phagocytosis
Type: phenotype
Organism: Homo sapiens
Identifier: SIGNOR-PH97

Targets:
1. Phagocytosis (phenotype) up-regulates the quantity of TGFB1 (indirect). PMID 22933625
2. Phagocytosis (phenotype) down-regulates the quantity of IL1B (indirect). PMID 22933625
3. Phagocytosis (phenotype) down-regulates the quantity of TNF (indirect). PMID 22933625